canavanine biosynthesis

Source: MetaCyc pathway diagram

Identifier: PWY-5

Processes:
1. A + L-homoserine + ammonium => H+ + L-canaline + A(H2)
2. L-canaline + carbamoyl phosphate => O-ureido-L-homoserine + phosphate
   catalysed by: ornithine carbamoyltransferase
3. asp + O-ureido-L-homoserine + ATP => canavaninosuccinate + AMP + diphosphate + H+
   catalysed by: argininosuccinate synthetase [chloroplast] (inhibited by ATP [chloroplast], asp [chloroplast])
4. canavaninosuccinate => fumarate + L-canavanine
   catalysed by: argininosuccinate lyase
